Lipoteichoic acid biosynthesis in Streptococcus pneumoniae (strain ATCC BAA-255 / R6)

Class: Cell wall biogenesis

Member: D-alanine--D-alanyl carrier protein ligase, gene dltA (spr1982), UniProt P0A399, EC 6.2.1.54
  holo-[D-alanyl-carrier protein] + D-alanine + ATP = D-alanyl-[D-alanyl-carrier protein] + AMP + diphosphate [RHEA:55132]
  Location: Cytoplasm
  Function: Catalyzes the first step in the D-alanylation of lipoteichoic acid (LTA), the activation of D-alanine and its transfer onto the D-alanyl carrier protein (Dcp) DltC. In an ATP-dependent two-step reaction, forms a high energy D-alanyl-AMP intermediate, followed by transfer of the D-alanyl residue as a thiol ester to the phosphopantheinyl prosthetic group of the Dcp. D-alanylation of LTA plays an important role in modulating the properties of the cell wall in Gram-positive bacteria, influencing the net charge of the cell wall.
  Evidence for the pathway: by sequence model
Member: D-alanyl carrier protein, gene dltC (spr1980), UniProt P63958
  Location: Cytoplasm
  Function: Carrier protein involved in the D-alanylation of lipoteichoic acid (LTA). The loading of thioester-linked D-alanine onto DltC is catalyzed by D-alanine--D-alanyl carrier protein ligase DltA. The DltC-carried D-alanyl group is further transferred to cell membrane phosphatidylglycerol (PG) by forming an ester bond, probably catalyzed by DltD. D-alanylation of LTA plays an important role in modulating the properties of the cell wall in Gram-positive bacteria, influencing the net charge of the cell wall.
  Evidence for the pathway: by sequence model
Member: Choline-phosphate cytidylyltransferase, gene licC (spr1145), UniProt Q8DPI6, EC 2.7.7.15
  phosphocholine + CTP + H(+) => CDP-choline + diphosphate [RHEA:18997] PMID:11466299, PMID:11706035, PMID:11786295, PMID:31420548, PMID:8837483
  Cofactors: Mg(2+)
  Regulation: Mg(2+) in slight excess of CTP gives maximal activity (PubMed:11786295). Strongly inhibited by Ca(2+) and several other metal ions, such as Cd(2+), Co(2+), Cu(2+), Mn(2+), Ni(2+), Zn(2+) and Fe(2+) (PubMed:11786295). Also inhibited by Mg(2+) at high concentrations (PubMed:11786295). CDP-Cho is a competitive inhibitor with respect to CTP, whereas diphosphate is a mixed-type inhibitor with respect to CTP (PubMed:11706035).
  Evidence for the pathway: curator inference (PMID:8837483)
